Text mining of the figure suggests these Homo sapiens genes: NF1, PTEN, MTOR

Caption: Models of Ras signaling in NF1-deficient GBM cell lines. A, NF1-deficient, MEK inhibitor–sensitive GBM signal through the RAF/MEK/ERK pathway. MEK/ERK inhibition by PD0325901 alone decreases cyclin D1 levels and cell growth. B, NF1-deficient, MEK inhibitor– resistant GBM signal through both RAF/MEK/ERK and PI3K/mTOR pathways. Both PD0325901 and PI-103 are required to decrease cyclin D1 levels. C, NF1-deficient, MEK inhibitor–resistant GBM signal through both the RAF/MEK/ERK and PI3K/mTOR pathways but ERK cross-talks with the mTOR pathway. PD0325901 and PI-103 may be required to decrease mTOR-regulated translation of cyclin D1.
Paper: Sensitivity of Glioblastomas to Clinically Available MEK Inhibitors Is Defined by Neurofibromin 1 Deficiency. Wendy L. See, et al. Cancer Res. ;72(13):3350-3359. PMC4128256, F7
Pathway figure: Models of Ras signaling in NF1-deficient GBM cell lines
